Glucose metabolism
Glucose Metabolism and Oxidative Stress in Hepatocellular Carcinoma: Role and Possible Implications in Novel Therapeutic Strategies. Monica Mossenta, et al. Cancers (Basel). 2020 Jun;12(6):1668. PMC7352479, F1

Glucose metabolism. Summarized are the most important players of the pathways used by cancer cells: glycolysis pathway (green), gluconeogenesis pathway (blue), pentose phosphate pathway (brown), and glutathione cycle (purple). Upregulating actions of GPC3 and HIF-1α are visualized with a red dotted arrow. Isoenzyme switches are illustrated as wavy arrows. HCC metabolism is shifted towards anaerobic glycolysis with an increase in glucose uptake by the activity of the GLUT1 transporter. Once inside the cell, glucose is transformed into G6P by HK1/2. Both GLUT1 and HK1/2 are positively regulated by HIF-1α, which in turn is upregulated by GPC3. In one case, G6P could be redirected towards the PPP, to produce metabolic intermediates useful for cell survival, and NADPH essential for glutathione reduction and ROS control. In the other case, G6P could continue through the anaerobic glycolytic pathway until the transformation of pyruvate into lactate by LDHA. The upregulation of LDHA enzyme is essential for the glycolytic pathway to remain active. This step could be regulated by HIF-1α and GPC3. In this way, cancer cells produce both energy and metabolic intermediates for all the macromolecular biosynthesis necessary for cell survival and proliferation. Lactate is then released out of the cell through the MCT4 transporter, ensuring an acidic pH in the extracellular compartment, which in turn maintains a state of inflammation and can modulate the immune system state of the tumor microenvironment. Abbreviations: ECM = extracellular matrix; FBP1 = fructose-1,6-bisphosphatase 1; G6PD = glucose-6-phosphate dehydrogenase; GAPDH = glyceraldehyde-3-phosphate dehydrogenase; GLUT1 = glucose transporter 1; GPC3 = glypican-3; GPx = glutathione peroxidase; GRd = glutathione reductase; GSH = glutathione reduced form; GSSG = glutathione oxidized form; GSTs = glutathione S-transferases; HIF-1α = hypoxia inducible factor 1α; HK1/2 or 4 = hexokinase 1/2 or 4; LDHA = lactate dehydrogenase A; MCT4 = monocarboxylate transporter 4; PEPCK1 = phosphoenolpyruvate carboxykinase 1; PFKL = phosphofructokinase L; PKL or M2 = pyruvate kinase L or M2; PPP = pentose phosphate pathway; X = oxidative stress by-product; X-GSH = oxidative stress byproduct bound to GSH.

Text mining of the figure suggests these Homo sapiens genes: HIF1A, GPC3, HK2, HK1, G6PD, PFKL, FBP1, GAPDH, PEPC, LDHA
